Proposed model of intracellular pathways engaged within, and functions of, HSV-specific CD8+ T cells from protected ASYMP individuals
Unique Type I Interferon, Expansion/Survival Cytokines, and JAK/STAT Gene Signatures of Multifunctional Herpes Simplex Virus-Specific Effector Memory CD8+ TEM Cells Are Associated with Asymptomatic Herpes in Humans. Hawa Vahed, et al. J Virol. 2019 Feb 15;93(4):e01882-18. PMC6364001, F8

A proposed model of intracellular pathways engaged within, and functions of, HSV-specific CD8+ T cells from protected ASYMP individuals. (A) In ASYMP individuals, HSV-specific memory CD8+T cells develop more toward “protective” CD44high CD62Llow CD8+ TEM cells. Cell surface receptors on CD8+ TEM cells are engaged by IFN-γ, IL-6, and IL-2, leading to cell stimulation through JAK/STAT pathways. Activation of JAK1 and JAK3 mediates recruitment of STAT1, STAT2, and STAT3. (B) HSV-specific CD8+ TEM cells from ASYMP individuals activated through type I interferon (IFN) and the JAK/STAT pathway proliferate and produce high levels of GzmB, GzmK, IFN-γ, tumor necrosis factor alpha (TNF-α), PFN, and CD107a/b, resulting in multifunctional CD8+ T cells that efficiently kill HSV-1-infected cells. Reduction in virus load leads to a decrease in recurrent herpetic disease.

Text mining of the figure suggests these Homo sapiens genes: IL6ST, IFNAR2, IFNAR1, JAK2, JAK1, IL2RA, IL2RB, STAT3, STAT2, STAT1, GZMK, GZMB, TYK2, IL6R
